Glycan: MlO3-Cer
KEGG glycan G01202
Also called: (Glc)1 (Man)2 (Cer)1

Properties
- Mass: 486.4 (Cer)
- Composition: (Glc)1 (Man)2 (Cer)1

Classification
- Lipids > SP  Sphingolipids > SP05 Neutral glycosphingolipids > SP0507 Manalpha1-3Manbeta1-4Glc- (Mollu series)
